E3 ubiquitin-protein ligase parkin (gene PARK2, UniProt O60260, HMDBP07955, locus 6q25.2-q27); also called Parkinson disease protein 2, Parkinson juvenile disease protein 2

Organism: Homo sapiens
EC: 2.3.2.31
Location: Nucleus; Cytoplasm; Endoplasmic reticulum
General function: Involved in acid-amino acid ligase activity
Specific function: Functions within a multiprotein E3 ubiquitin ligase complex, catalyzing the covalent attachment of ubiquitin moieties onto substrate proteins. These substrates include SYT11, CCNE1, GPR37, STUB1, a 22 kDa O-linked glycosylated isoform of SNCAIP, SEPT5 and AIMP2. May play a more general role in the ubiquitin proteasomal pathway by participating in the removal and/or detoxification of abnormally folded or damaged protein. Limits the production of reactive oxygen species (ROS). Loss of this ubiquitin ligase activity appears to be the mechanism underlying pathogenesis of PARK2. May protect neurons against alpha synuclein toxicity, proteasomal dysfunction, GPR37 accumulation, and kainate-induced excitotoxicity. May play a role in controlling neurotransmitter trafficking at the presynaptic terminal and in calcium-dependent exocytosis. Regulates cyclin E during neuronal apoptosis. May represent a tumor suppressor gene
Domains: ubiquitin (PF00240), IBR (PF01485)

Associated metabolites:
Calcium

Gene Ontology:
Function: cation binding; ion binding; metal ion binding; binding; catalytic activity; transition metal ion binding; zinc ion binding; acid-amino acid ligase activity; ligase activity, forming carbon-nitrogen bonds; ligase activity

References:
PMID 14574404, PMID 14702039, PMID 15489334, PMID 10888878, PMID 9560156, PMID 19501131, PMID 10319893, PMID 10973942, PMID 11078524, PMID 11439185, PMID 11590439, PMID 11431533, PMID 12446796, PMID 12150907, PMID 12925569, PMID 14532270, PMID 12628165, PMID 14614460, PMID 12719539, PMID 15229644, PMID 15105460, PMID 15987638, PMID 16135753, PMID 16352719, PMID 16332688, PMID 16955485, PMID 12634850, PMID 18541373, PMID 17360614, PMID 14976155, PMID 9731209, PMID 10072423, PMID 10511432, PMID 10939576, PMID 10965160, PMID 10824074, PMID 11179010, PMID 11487568, PMID 11163284, PMID 12116199, PMID 12112109, PMID 12114481, PMID 12397156, PMID 11971093, PMID 12362318, PMID 12730996, PMID 12629236, PMID 12781599